Pathway: Carbohydrate degradation
Organism: Helicobacter pylori (strain J99 / ATCC 700824) (Campylobacter pylori J99)

Class: Carbohydrate degradation

Member: Ribulose-phosphate 3-epimerase, gene rpe (jhp_1439), UniProt Q9ZJ75, EC 5.1.3.1
  D-ribulose 5-phosphate = D-xylulose 5-phosphate [RHEA:13677]
  Cofactors: a divalent metal cation
  Evidence for the pathway: by sequence model
